A KEGG ortholog group

Reactions catalysed:
* dTDP-L-epivancosamine + Desvancosaminyl-vancomycin <=> dTDP + Chloroorienticin B (R10595)

Pathways:
* Biosynthesis of vancomycin group antibiotics (map01055)

Functional classification:
* KEGG Orthology (KO) > Brite Hierarchies > Protein families: metabolism > Polyketide biosynthesis proteins
* Enzymes > 2. Transferases > 2.4  Glycosyltransferases > 2.4.1  Hexosyltransferases > 2.4.1.311  this ortholog
* Polyketide biosynthesis proteins > Nonribosomal peptide tailoring proteins > Glycosyltransferase

The ortholog described above: chloroorienticin B synthase
KEGG ortholog K16440
Symbol: gtfA
EC: 2.4.1.311

Cross-references:
* CAZy: GT1

References:
* Hubbard BK and Walsh CT. Vancomycin assembly: nature's way. Angew Chem Int Ed Engl 42:730-65 (2003) doi:10.1002/anie.200390202
